A compound

## Properties
* Formula: C9H7N7O2S
* Exact mass: 277.0382
* Mol weight: 277.27

## Reactions
* this compound <=> 6-Mercaptopurine + 1-Methyl-4-nitroimidazole (R08234)

## Pathways
* Drug metabolism - other enzymes (map00983)

The compound described above: Azathioprine
KEGG compound C06837

## Comment
* Same as: D00238

## Cross-references
* CAS: 446-86-6
* PubChem: 9055
* ChEBI: 2948
* J-GLOBAL: J2.047H
